# teasterone,NADPH---hemoprotein reductase:oxygen oxidoreductase (lactonizing, 7-oxateasterone-forming)
KEGG reaction R08840

## Equation
Teasterone + [Reduced NADPH---hemoprotein reductase] + Oxygen <=> 7-Oxateasterone + [Oxidized NADPH---hemoprotein reductase] + 2 H2O

## Compounds
* H2O (C00001, H2O)
* Oxygen (C00007, O2)
* [Reduced NADPH---hemoprotein reductase] (C03024)
* [Oxidized NADPH---hemoprotein reductase] (C03161)
* Teasterone (C15791, C28H48O4)
* 7-Oxateasterone (C17733, C28H48O5)

## Substrate-product pairs
* Teasterone / 7-Oxateasterone (RC01504)

## Pathways
* Brassinosteroid biosynthesis (map00905)

## Enzymes
* brassinolide synthase (EC 1.14.14.180)
* (EC 1.14.14.-)

## Orthologs
* brassinosteroid 6-oxygenase / brassinolide synthase (CYP85A2, BR6OX2, K12640): Arabidopsis BR6OX2

## Cross-references
* RHEA: 70018

## References
* Katsumata T et al. Arabidopsis CYP85A2 catalyzes lactonization reactions in the biosynthesis of 2-deoxy-7-oxalactone brassinosteroids. Biosci Biotechnol Biochem 72:2110-7 (2008) PMID:18685225
